Organism: Vibrio atlanticus (strain LGP32) (Vibrio splendidus (strain Mel32))

Member: 8-amino-7-oxononanoate synthase, gene bioF (VS_2039), UniProt B7VH15, EC 2.3.1.47
  6-carboxyhexanoyl-[ACP] + L-alanine + H(+) = (8S)-8-amino-7-oxononanoate + holo-[ACP] + CO2 [RHEA:42288]
  Cofactors: pyridoxal 5'-phosphate
  Evidence for the pathway: by sequence model
Member: Pimeloyl-[acyl-carrier protein] methyl ester esterase, gene bioH (VS_0150), UniProt B7VHH1, EC 3.1.1.85
  6-carboxyhexanoyl-[ACP] methyl ester + H2O = 6-carboxyhexanoyl-[ACP] + methanol + H(+) [RHEA:42700]
  Location: Cytoplasm
  Function: The physiological role of BioH is to remove the methyl group introduced by BioC when the pimeloyl moiety is complete. It allows to synthesize pimeloyl-ACP via the fatty acid synthetic pathway through the hydrolysis of the ester bonds of pimeloyl-ACP esters.
  Evidence for the pathway: by sequence model

Sub-pathway: biotin from 7,8-diaminononanoate
Step 2 of 2: Biotin synthase, gene bioB (VS_2040), UniProt B7VH16, EC 2.8.1.6
  (4R,5S)-dethiobiotin + (sulfur carrier)-SH + 2 reduced [2Fe-2S]-[ferredoxin] + 2 S-adenosyl-L-methionine = (sulfur carrier)-H + biotin + 2 5'-deoxyadenosine + 2 L-methionine + 2 oxidized [2Fe-2S]-[ferredoxin] [RHEA:22060]
  Cofactors: [4Fe-4S] cluster, [2Fe-2S] cluster
  Evidence for the pathway: by sequence model

Pathway: biotin biosynthesis (cofactor biosynthesis) in Vibrio atlanticus (strain LGP32) (Vibrio splendidus (strain Mel32)).
